Apoptosis leads to Spermatocyte depletion
Key event relationship 1735, AOP-Wiki
Upstream event: Apoptosis
Downstream event: Spermatocyte depletion

Taxa (evidence): Mus musculus (high), Rattus norvegicus (high)
Life stages: Adult, reproductively mature (high)
Sex: Male (high)

Part of:
- Histone deacetylase inhibition leading to testicular atrophy (AOP 212)

Description:
Apoptosis results in spermatocyte depletion via cell death. Apoptosis and spermatocyte depletion is correlated, where spermatocyte depletion via apoptosis is a general mechanism [Brinkworth et al., 1995].

Biological plausibility:
Induced apoptosis during the development of germ cells results in the progressive depletion of spermatocytes [Brinkworth et al., 1995]. An HDAC inhibitor, MAA, induced apoptosis and spermatocyte depletion at stages IX-II [Brinkworth et al., 1995].

Empirical evidence:
In the mouse spermatocyte, spermatogenesis is inhibited by knockdown of Sucla2, a beta subunit of succinyl coenzyme A synthase, which is located in mitochondria and catalyzes the reversible synthesis of succinate and adenosine triphosphate in the tricarboxylic acid cycle [Huang et al., 2016]. The knockdown of Sucla2 induces apoptosis of mouse spermatocytes [Huang et al., 2016]. The prolonged cryptorchidism leads to germs cell apoptosis and testicular sperm count decrease [Barqawi et al., 2004]. CD147 was reported to regulate apoptosis in mouse testis and spermatocyte cell line (GC-2 cells) via NFκB pathway [Wang et al., 2017]. The microRNA-21 regulates the spermatogonial stem cell homeostasis, in which suppression of microRNA-21 with anti-miR-21 oligonucleotides led to apoptosis of spermatogonial stem cell-enriched germ cell cultures and the decrease in the number of spermatogonial stem cells [Niu et al., 2011].

Uncertainties and inconsistencies:
The process of apoptosis is necessary for the meiosis of the stem cell differentiation in the testis, which remains in question for the regulation of spermatocyte deletion and testis atrophy/weight loss [Dym, 1994].

Quantitative understanding:
The apoptotic germ cells that occurred in the Stra8-Cre KO tubules were approximately 68%, whereas 46% of the cells were germ cells in WT tubules, as determined by double staining for Tra98, a germ cell marker, and cleaved caspase 3 [Bose et al., 2018].

Taxonomic applicability:
The apoptosis of the cells leads to spermatocyte depletion. The relationship between apoptosis and spermatocyte depletion is likely well conserved between species. The examples are only given for mammals:
- Spermatogenesis was inhibited by the knockdown of Sucla2, a β subunit of succinyl coenzyme A synthase, via apoptosis in the mouse spermatocyte (Mus musculus) [Huang et al., 2016].
- The suppression of microRNA-21 led to apoptosis of spermatogonial stem cell-enriched germ cell cultures and the decrease in the number of spermatogonial stem cells in mice (Mus musculus) [Niu et al., 2011].
- MAA induced apoptosis and depletion of spermatocytes in adult rats (Rattus norvegicus) [Brinkworth et al., 1995].
-
The apoptosis and proliferation inhibition induced by MAA, an HDAC inhibitor, was measured in human prostate cancer cell lines (Homo sapiens) [Parajuli et al., 2014].
-
The cell viability inhibition induced by SAHA or TSA, which are HDAC inhibitors, was observed in NHDFs (Homo sapiens) [Glaser et al., 2003].
-
The proliferation of the HDAC-/- ES cells was inhibited compared to HDAC+/+ ES cells (Homo sapiens) [Zupkovitz et al., 2010].
-
It has been reported that the mice lacking both Ink4c and Ink4d, cyclin D-dependent kinase inhibitors, produced few mature sperm, and the residual spermatozoa had reduced motility and decreased viability (Mus musculus) [Zindy et al., 2001].
-
The sperm counts in the cauda epididymis of rats exposed to butylparaben were significantly decreased (Rattus norvegicus) [Oishi, 2001].
-
MAA treatment-induced spermatocyte death in Sprague-Dawley rats (Rattus norvegicus) [Wade et al., 2008].

References:
Barqawi, A. et al. (2004), "Effect of prolonged cryptorchidism on germ cell apoptosis and testicular sperm count", Asian J Androl 6:47-51
Bose, R. et al. (2017), "Ubiquitin ligase Huwe1 modulates spermatogenesis by regulating spermatogonial differentiation and entry into meiosis", Sci Rep 7:17759
Brinkworth, M. et al. (1995), "Identification of male germ cells undergoing apoptosis in adult rats", J Reprod Fertil 105:25-33
Dym, M. (1994), "Spermatogonial stem cells of the testis", Proc Natl Acad Sci USA 91:11287-11289
Glaser, K.B. et al. (2003), "Gene expression profiling of multiple histone deacetylase (HDAC) inhibitors: defining a common gene set produced by HDAC inhibition in T24 and MDA carcinoma cell lines", Mol Cancer Ther 2:151-163
Huang, S. et al. (2016), "Knockdown of Sucla2 decreases the viability of mouse spermatocytes by inducing apoptosis through injury of the mitochondrial function of cells", Folia Histochem Cytobiol 54:134-142
Niu, Z. et al. (2011), "microRNA-21 regulates the self-renewal of mouse spermatogonial stem cells", Proc Natl Acad Sci 108:12740-12745
Oishi, S. (2001), "Effects of butylparaben on the male reproductive system in rats", Toxicol Indust Health 17:31-39
Parajuli, K.R. et al. (2014), "Methoxyacetic acid suppresses prostate cancer cell growth by inducing growth arrest and apoptosis", Am J Clin Exp Urol 2:300-313
Wade, M.G. et al. (2008), "Methoxyacetic acid-induced spermatocyte death is associated with histone hyperacetylation in rats", Biol Reprod 78:822-831
Wang, C. et al. (2017), "CD147 regulates extrinsic apoptosis in spermatocytes by modulating NFkB signaling pathways", Oncotarget 8:3132-3143
Zindy, F. et al. (2001), "Control of spermatogenesis in mice by the cyclin D-dependent kinase inhibitors p18Ink4c and p19Ink4d", Mol Cell Biol 21:3244-3255
Zupkovitz, G. et al. (2010), "The cyclin-dependent kinase inhibitor p21 is a crucial target for histone deacetylase 1 as a regulator of cellular proliferation", Mol Cell Biol 30:1171-1181